Risedronic Acid
Oryctolagus cuniculus, Comparative Toxicogenomics Database, MeSH D000068296

Interactions in context:
- Risedronic Acid results in increased abundance of [Guanosine Triphosphate binds to RAC1 protein] (PMID 16734383)
- Risedronic Acid results in increased abundance of [Guanosine Triphosphate binds to RHOA protein] (PMID 16734383)
